SEED subsystem: Biogenesis of c-type cytochromes

Cytochromes of the c type bind heme covalently via two thioether bonds to the two cysteines within the sequence motif Cys-Xaa-Xaa-Cys-His located in the periplasmic domain of the cytochrome. The mechanism of this covalent stereo-specific attachment of heme to the cysteine residues of apocytochrome is the key question of biogenesis of c-type cytochromes. At least three different pathways of variable complexity have been described so far:

System III of cytochrome c maturation, the simplest kind known, operates in mitochondia (mt) of fungi, vertebrates, invertebrates, and some green algae (i.e., Chlamydomonas reinhardtii). It has been studied in detail in yeast. A single enzyme, cytochrome c haem lyase (CCHL) is required for the formation of two thioether bonds. However, in fungal (and possibly animal) mt two separate CCHLs are used for the two c-type cytochromes c and c1. CCHL genes are nuclear encoded.

System II is found in Gram-positive bacteria, cyanobacteria and some proteobacteria, and also in plant and algal chloroplasts, and perhaps in archaea. While the main components of the system II - proteins CcdA and Ccs1 are homologous across different species, protein thiol:disulfide oxidoreductases that are associated with CcdA (ResA in B. subtilis – Erlendsson et al., 2003) can be rather diverse in different organisms. Based on co-localization of these proteins with CcdA (and Ccs1) they have been included in this SS as possibly involved in cyt c biogenesis (Hyp3, Hyp4). Generally thiol:disulfide oxidoreductases (i) share an active site with two Cys residues arranged in a motif: C-X-X-C; (ii) despite very low primary sequence similarity often show the same tertiary structure – thioredoxin-like fold.

System I cytochrome c maturation occurs in alpha- and gamma-proteobacteria, Deinococci, and mitochondria of plants and protozoa [1–3,13]. It requires eight or nine specific cytochrome c maturation (ccm) genes often located in a cluster, and three dsb genes (for disulfide bond formation). In addition, genes of the general secretion pathway and of cellular redox control contribute to efficient cytochrome C biogenesis. System I pathway has a higher affinity for haem than system II for cytochrome c biogenesis due to the presence of ATP-binding cassette (ABC) transporter that is required for release of the periplasmic haem chaperone CcmE to the last step of cytochrome c assembly (Feissner et al., 2006). This ABC transporter is composed of the ATP-binding subunit CcmA, and two membrane proteins, CcmB and CcmC. In the absence of CcmA or CcmB, holo(haem)CcmE binds to CcmC in a stable dead-end complex, indicating high affinity binding of haem to CcmC (Feissner et al., 2006).
CcmCDE are involved in heme delivery. CcmC is required for the covalent attachment of heme to the heme chaperone CcmE. CcmF has been proposed to form a bacterial cytochrome c heme lyase complex together with CcmH (and CcmL). Cysteine thiols of the heme-binding motif of apocytochromes c are oxidized by the periplasmic DsbA. CcmG, a thioredoxin-like protein, and CcmH, a putative thiol-disulfide oxidoreductase, reduce intramolecular disulfide bonds in apocytochromes before heme attachment by transferring electrons from the transmembrane disulfide oxidoreductase DsbD (DipZ)